Organism: Homo sapiens
Source: PhosphoSitePlus regulatory sites

Modified sites with a known effect (1):
- S388 phosphorylation: KDDLKLSsSEDSDGE | domain AF-4 | function: molecular association, regulation | process: carcinogenesis, induced; transcription, induced | protein binding: PAX2 (induced) | PMID 37063434

Protein: AFF4 (ALF transcription elongation factor 4)
Protein type: Oncoprotein; Transcription factor
UniProt: Q9UHB7
